Automatic matches of the figure's words to Homo sapiens gene names (unchecked): ARHGEF2, BNIP2, RHOA

Caption: GEF-H1 plays an important role in the interplay between microtubules, actomyosin, and focal adhesions. After GEF-H1 is released from microtubules, it still requires BNIP-2 to act as a scaffold to activate RhoA via GEF-H1. When the levels of BNIP-2 are too low or too high, the interaction between GEF-H1 and RhoA and the levels of Rho–guanosine triphosphate are reduced. An optimal level of BNIP-2 promotes RhoA activation and inhibits cell migration. On the other hand, although microtubules sequester GEF-H1 from release, the binding of BNIP-2 to the microtubule motor kinesin-1 is required for the interaction between BNIP-2 and GEF-H1. This suggests that the BNIP-2/kinesin-1 trafficking pathway may regulate the dynamics of GEF-H1 on microtubules and release GEF-H1 in a spatially and temporally specific manner.
Paper: BNIP-2 retards breast cancer cell migration by coupling microtubule-mediated GEF-H1 and RhoA activation. Meng Pan, et al. Sci Adv. 2020 Jul;6(31):eaaz1534. PMC7399486, F8
Pathway figure: BNIP-2 retards breast cancer cell migration by coupling microtubule-mediated GEF-H1 and RhoA activation
